conserved hypothetical protein (PA3981); also called ybeZ

Organism: Pseudomonas aeruginosa PAO1
Location: Cytoplasmic
Specific function: ATP binding

Gene Ontology:
Function: ATP binding